Biosynthetic pathways for BLFL production
Modular pathway engineering for the microbial production of branched-chain fatty alcohols. Wen Jiang, et al. Biotechnol Biofuels. 2017;10:244. PMC5658922, Fig. 1

Biosynthetic pathways for BLFL production. α-Keto acid generation module converts pyruvate to α-keto acid: 3-methyl-2-oxobutyric acid or 4-methyl-2-oxopentanoic acid. Acyl-ACP generation module incorporates α-keto acid to the fatty acid biosynthetic pathway. Alcohol formation module converts branched-chain acyl-ACPs to BLFLs
